N-phenyl-7-(hydroxyimino)cyclopropa(b)chromen-1a-carboxamide
organism not stated, Comparative Toxicogenomics Database, MeSH C442478

N-phenyl-7-(hydroxyimino)cyclopropa(b)chromen-1a-carboxamide affects the activity of protein:
- GRM4 (PMID 22088953)

Interactions in context:
- N-phenyl-7-(hydroxyimino)cyclopropa(b)chromen-1a-carboxamide binds to and affects the activity of GRM4 protein (PMID 21247167)
